GMDS (Homo sapiens): relations recorded in PANTHER
The pairs below are inferred automatically from reactions and complexes. Any citations are for those, not for the pair itself.

GMDS catalyses a step that follows the step catalysed by GMPPA [PMID 5946626, 9525924, 9603974, 11082198, 23922970]; GMPPB [PMID 5946626, 9525924, 9603974, 11082198, 23922970].